Transcription factor: Clock (clock circadian regulator)
Organism: Mus musculus
Source: TRRUST v2
Content: regulatory links found by sentence-based text mining and checked by hand

Activated targets (10):
- Cry2 (cryptochrome circadian regulator 2): PMID 15817303
- Nr0b2 (nuclear receptor subfamily 0, group B, member 2): PMID 20674862
- Bhlhe40 (basic helix-loop-helix family, member e40): PMID 19032342, 16267380
- Cry1 (cryptochrome circadian regulator 1): PMID 15817303
- Per1 (period circadian clock 1): PMID 12397359, 12544823, 15147242, 15817303, 16267380, 21479263
- Per2 (period circadian clock 2): PMID 15817303, 24051492
- Bhlhe41 (basic helix-loop-helix family, member e41): PMID 14672706, 16267380
- Serpine2 (serine (or cysteine) peptidase inhibitor, clade E, member 2): PMID 20400680
- Serpine1 (serine (or cysteine) peptidase inhibitor, clade E, member 1): PMID 20400680
- Nampt (nicotinamide phosphoribosyltransferase): PMID 19299583

Targets, direction not stated (5):
- Dbp (D site albumin promoter binding protein): PMID 16474407
- Scnn1a (sodium channel, nonvoltage-gated 1 alpha): PMID 20868778
- Thbd (thrombomodulin): PMID 17848551
- Tpo (thyroid peroxidase): PMID 22284746
- Vwf (Von Willebrand factor): PMID 20658528
